MNXR170414: beta-ketoacyl-[acyl-carrier-protein] synthase II

Reaction: (9Z)-hexadecenoyl-[ACP] + carboxyacetyl-[acyl-carrier protein] = 3-oxo-(11Z)-octadecenoyl-[ACP] + holo-[ACP] + CO2
Not balanced or not checked.
Compounds:
- (9Z)-hexadecenoyl-[ACP] (MNXM1090227; rheaG:10800)
- carboxyacetyl-[acyl-carrier protein] (MNXM731937; chebi:17330), C3H3O3S*, charge 0, SMILES [*]SC(=O)CC(=O)O
- 3-oxo-(11Z)-octadecenoyl-[ACP] (MNXM1090822; rheaG:14074)
- holo-[ACP] (MNXM1091285; rheaG:9685)
- CO2 (MNXM13; chebi:16526), CO2, charge 0, SMILES O=C=O
EC numbers: 2.3.1.179 (beta-ketoacyl-[acyl-carrier-protein] synthase II)

The same reaction in each source database:
- Rhea 55040: (9Z)-hexadecenoyl-[ACP] + malonyl-[ACP] + H(+) = 3-oxo-(11Z)-octadecenoyl-[ACP] + holo-[ACP] + CO2
